ZBTB21 (zinc finger protein 295)
Signalling relations curated in SPIKE. Organism: Homo sapiens.

Upstream: ATR regulates (effect not stated) ZBTB21 by phosphorylation. Stokes et al (Comb Lab) [Stokes 2007, PMID 18077418]
Upstream: ATM regulates (effect not stated) ZBTB21 by phosphorylation [Matsuoka 2007, PMID 17525332]
Interacts with: YWHAG (Y2H) [PMID 15324660, 17145710]